WFDC10B (Homo sapiens): relations recorded in Comparative Toxicogenomics Database

WFDC10B is affected by BKM120 [PMID 36139627]; benzo[a]pyrene [PMID 22316170, 27901495]; folic acid [PMID 21867686]; sotorasib [PMID 36139627]; trametinib [PMID 36139627].